Reaction: H2O + Sialyllactose <-> Lactose + N-Acetylneuraminate (SABIO-RK)
MetaNetX Reaction: MNXR131708

Clostridium perfringens: exo-alpha-sialidase (EC 3.2.1.18), nanH (P10481). Source: The sialic acids. VI. Purification and properties of sialidase from Clostridium perfringens (PMID 4284295).
  - H2O + Sialyllactose => Lactose + N-Acetylneuraminate; rate law Michaelis-Menten; pH 4.5, 37 °C; Km(Sialyllactose) 0.0024 M, concentration(unknown compound) 2.333e-06 katal l^-1, concentration(Sialyllactose) 0.00025 to 0.007 M, concentration(N-Acetylneuraminate) 0.004 M
Homo sapiens: exo-alpha-sialidase (EC 3.2.1.18). Source: Characterization of neuraminidase activity of cultured human fibroblasts (PMID 444545).
  - Sialyllactose + H2O => N-Acetylneuraminate + Lactose; tissue fibroblast; pH 4.5, 37 °C; concentration(Sialyllactose) 0 to 0.008 M, Km(Sialyllactose) 0.003 M
Homo sapiens: exo-alpha-sialidase (EC 3.2.1.18). Source: Human liver neuraminidase (PMID 7332593).
  - Sialyllactose + H2O => Lactose + N-Acetylneuraminate; tissue liver; rate law Michaelis-Menten; pH 4, 37 °C; concentration(Sialyllactose) 0.001 to 0.005 M, Km(Sialyllactose) 0.008 M
  - Sialyllactose + H2O => Lactose + N-Acetylneuraminate; tissue liver; rate law Michaelis-Menten; pH 4, 37 °C; concentration(Sialyllactose) 0.001 to 0.005 M, Km(Sialyllactose) 0.01666 M
  - Sialyllactose + H2O => N-Acetylneuraminate + Lactose; tissue liver; rate law Michaelis-Menten; pH 4, 37 °C; Km(Sialyllactose) 0.01695 M, concentration(Sialyllactose) 0.001 to 0.005 M
Influenza A virus: exo-alpha-sialidase (EC 3.2.1.18). Source: A comparative study of influenza virus neuraminidases, using automated techniques (PMID 5816010).
  - Sialyllactose + H2O => Lactose + N-Acetylneuraminate; rate law Michaelis-Menten; pH 6.8; concentration(Sialyllactose) 0.000125 to 0.001 M, Km(Sialyllactose) 0.0013 M
  - Sialyllactose + H2O => Lactose + N-Acetylneuraminate; rate law Michaelis-Menten; pH 6.8; Km(Sialyllactose) 0.00097 M
  - H2O + Sialyllactose => N-Acetylneuraminate + Lactose; rate law Michaelis-Menten; pH 6.8; concentration(Sialyllactose) 0.000125 to 0.001 M, Km(Sialyllactose) 0.00049 M
  - H2O + Sialyllactose => Lactose + N-Acetylneuraminate; rate law Michaelis-Menten; pH 6.8; Km(Sialyllactose) 0.0006 M
  - H2O + Sialyllactose => Lactose + N-Acetylneuraminate; rate law Michaelis-Menten; pH 6.8; Km(Sialyllactose) 0.00056 M
  - Sialyllactose + H2O => Lactose + N-Acetylneuraminate; rate law Michaelis-Menten; pH 6.8; Km(Sialyllactose) 0.00062 M, concentration(Sialyllactose) 0.000125 to 0.001 M
  - Sialyllactose + H2O => N-Acetylneuraminate + Lactose; rate law Michaelis-Menten; pH 6.8; Km(Sialyllactose) 0.00035 M
  - Sialyllactose + H2O => Lactose + N-Acetylneuraminate; rate law Michaelis-Menten; pH 6.8; Km(Sialyllactose) 0.00033 M
  - Sialyllactose + H2O => Lactose + N-Acetylneuraminate; rate law Michaelis-Menten; pH 6.8; Km(Sialyllactose) 0.0011 M
  - H2O + Sialyllactose => Lactose + N-Acetylneuraminate; rate law Michaelis-Menten; pH 6.8; Km(Sialyllactose) 0.00083 M
  - Sialyllactose + H2O => N-Acetylneuraminate + Lactose; rate law Michaelis-Menten; pH 6.8; Km(Sialyllactose) 0.00075 M
  - Sialyllactose + H2O => Lactose + N-Acetylneuraminate; rate law Michaelis-Menten; pH 6.8; Km(Sialyllactose) 0.00087 M
  - H2O + Sialyllactose => Lactose + N-Acetylneuraminate; rate law Michaelis-Menten; pH 6.8; Km(Sialyllactose) 0.0008 M
  - H2O + Sialyllactose => Lactose + N-Acetylneuraminate; rate law Michaelis-Menten; pH 6.8; Km(Sialyllactose) 0.00071 M
  - Sialyllactose + H2O => N-Acetylneuraminate + Lactose; rate law Michaelis-Menten; pH 6.8; Km(Sialyllactose) 0.0022 M
  - Sialyllactose + H2O => N-Acetylneuraminate + Lactose; rate law Michaelis-Menten; pH 6.8; Km(Sialyllactose) 0.0019 M
  - H2O + Sialyllactose => Lactose + N-Acetylneuraminate; rate law Michaelis-Menten; pH 6.8; Km(Sialyllactose) 0.00044 M
Influenza A virus: exo-alpha-sialidase (EC 3.2.1.18), NA (P03468). Source: A comparative study of influenza virus neuraminidases, using automated techniques (PMID 5816010).
  - H2O + Sialyllactose => Lactose + N-Acetylneuraminate; rate law Michaelis-Menten; pH 6.8; Km(Sialyllactose) 0.0003 M, concentration(Sialyllactose) 0.000125 to 0.001 M
Influenza A virus: exo-alpha-sialidase (EC 3.2.1.18), NA (Q710U6). Source: A comparative study of influenza virus neuraminidases, using automated techniques (PMID 5816010).
  - Sialyllactose + H2O => Lactose + N-Acetylneuraminate; rate law Michaelis-Menten; pH 6.8; Km(Sialyllactose) 0.00081 M
Influenza B virus: exo-alpha-sialidase (EC 3.2.1.18). Source: A comparative study of influenza virus neuraminidases, using automated techniques (PMID 5816010).
  - Sialyllactose + H2O => N-Acetylneuraminate + Lactose; rate law Michaelis-Menten; pH 6.8; concentration(Sialyllactose) 0.000125 to 0.001 M, Km(Sialyllactose) 0.00026 M
  - Sialyllactose + H2O => N-Acetylneuraminate + Lactose; rate law Michaelis-Menten; pH 6.8; Km(Sialyllactose) 0.00029 M
  - H2O + Sialyllactose => Lactose + N-Acetylneuraminate; rate law Michaelis-Menten; pH 6.8; Km(Sialyllactose) 0.00027 M
Influenza B virus: exo-alpha-sialidase (EC 3.2.1.18), NA (P03474). Source: A comparative study of influenza virus neuraminidases, using automated techniques (PMID 5816010).
  - Sialyllactose + H2O => N-Acetylneuraminate + Lactose; rate law Michaelis-Menten; pH 6.8; Km(Sialyllactose) 0.00026 M
Oryctolagus cuniculus: exo-alpha-sialidase (EC 3.2.1.18). Source: Purification and properties of rabbit spermatozoal acrosomal neuraminidase (PMID 66917).
  - Sialyllactose + H2O => N-Acetylneuraminate + Lactose; tissue spermatozoon; rate law Michaelis-Menten; pH 5, 37 °C; concentration(unknown compound) 0.2 mg/ml, Vmax 6.333e-07 mol s^-1 g^-1, Km(Sialyllactose) 0.00088 M
Sendai virus: exo-alpha-sialidase (EC 3.2.1.18), HN (P04853). Source: Activation of the Sendai virus fusion protein by receptor binding (PMID 7887950).
  - Sialyllactose + H2O => N-Acetylneuraminate + Lactose; inhibited by 2-Deoxy-2,3-dehydro-N-acetylneuraminic acid; rate law Competitive inhibition; pH 7.4, 37 °C; Ki(2-Deoxy-2,3-dehydro-N-acetylneuraminic acid) 5.12e-05 M, concentration(2-Deoxy-2,3-dehydro-N-acetylneuraminic acid) 1e-06 to 3.5e-05 M, concentration(Sialyllactose) 0.003 M
Sendai virus: exo-alpha-sialidase (EC 3.2.1.18), HN (P04853), F (P04855). Source: Activation of the Sendai virus fusion protein by receptor binding (PMID 7887950).
  - Sialyllactose + H2O => N-Acetylneuraminate + Lactose; inhibited by F Protein, 2-Deoxy-2,3-dehydro-N-acetylneuraminic acid; rate law Competitive inhibition; pH 7.4, 37 °C; concentration(2-Deoxy-2,3-dehydro-N-acetylneuraminic acid) 5e-05 to 0.00015 M, Ki(2-Deoxy-2,3-dehydro-N-acetylneuraminic acid) 3.1e-05 M
  - Sialyllactose + H2O => N-Acetylneuraminate + Lactose; inhibited by 2-Deoxy-2,3-dehydro-N-acetylneuraminic acid, F Protein; rate law Competitive inhibition; pH 7.4, 37 °C; Ki(2-Deoxy-2,3-dehydro-N-acetylneuraminic acid) 5.5e-05 M, concentration(2-Deoxy-2,3-dehydro-N-acetylneuraminic acid) 5e-05 to 0.00015 M
Streptococcus sp.: exo-alpha-sialidase (EC 3.2.1.18). Source: Streptococcal sialidase. II. Kinetic and immunological studies of sialidase produced by group K streptococcus (PMID 5650066).
  - H2O + Sialyllactose => N-Acetylneuraminate + Lactose; activated by Ca2+; rate law Michaelis-Menten; pH 5.5, 37 °C; concentration(unknown compound) 0.008334 katal l^-1, concentration(Ca2+) 0.01 M, Km(Sialyllactose) 0.0009 M, concentration(Sialyllactose) 0.00032 to 0.0025 M
Trypanosoma rangeli: exo-alpha-sialidase (EC 3.2.1.18). Source: Neuraminidase activity in Trypanosoma rangeli (PMID 3990712).
  - Sialyllactose + H2O => Lactose + N-Acetylneuraminate; pH 5, 37 °C; concentration(Sialyllactose) 0.0001 to 0.0012 M, Km(Sialyllactose) 0.001 M